SLC27A5, solute carrier family 27 (fatty acid transporter), member 5 (Homo sapiens)

Lipid-related gene in the LIPID MAPS Proteome Database (LMP002315). Gene ID 10998. UniProt Q9Y2P5.

Synonyms: ACSB; ACSVL6; BACS; BAL; FACVL3; FATP-5; FATP5; VLACSR; VLCS-H2; VLCSH2
Alternate names: bile acyl-CoA synthetase; BA-CoA ligase; VLACS-related; cholate--CoA ligase; bile acid-CoA ligase; fatty acid transport protein 5; solute carrier family 27 member 5; very long-chain acyl-CoA synthetase homolog 2; fatty-acid-Coenzyme A ligase, very long-chain 3; very long-chain acyl-CoA synthetase-related protein
Map Location: 19q13.43
EC Number: 6.2.1.7
Summary: The protein encoded by this gene is an isozyme of very long-chain acyl-CoA synthetase (VLCS). It is capable of activating very long-chain fatty-acids containing 24- and 26-carbons. It is expressed in liver and associated with endoplasmic reticulum but not with peroxisomes. Its primary role is in fatty acid elongation or complex lipid synthesis rather than in degradation. This gene has a mouse ortholog. [provided by RefSeq, Jul 2008]
Catalytic Activity: ATP + (25R)-3-alpha,7-alpha,12-alpha- trihydroxy-5-beta-cholestan-26-oate + CoA = AMP + diphosphate + (25R)-3-alpha,7-alpha,12-alpha-trihydroxy-5-beta-cholestanoyl-CoA.
Catalytic Activity: ATP + cholate + CoA = AMP + diphosphate + choloyl-CoA.
Function: Acyl-CoA synthetase involved in bile acid metabolism. Proposed to catalyze the first step in the conjugation of C24 bile acids (choloneates) to glycine and taurine before excretion into bile canaliculi by activating them to their CoA thioesters. Seems to activate secondary bile acids entering the liver from the enterohepatic circulation. In vitro, also activates 3-alpha,7- alpha,12-alpha-trihydroxy-5-beta-cholestanate (THCA), the C27 precursor of cholic acid deriving from the de novo synthesis from cholesterol. {ECO
Similarity: Belongs to the ATP-dependent AMP-binding enzyme family.
Subcellular Location: Endoplasmic reticulum membrane ; Multi-pass membrane protein .
Tissue Specificity: Predominantly expressed in liver.
KEGG pathways: Bile secretion; PPAR signaling pathway; Primary bile acid biosynthesis
BioCyc pathways: bile acid biosynthesis, neutral pathway
GO function: ATP binding (IEA); cholate-CoA ligase activity (IEA); fatty acid transporter activity (IEA); very long-chain fatty acid-CoA ligase activity (IDA)
GO process: bile acid and bile salt transport (TAS); bile acid biosynthetic process (IDA); bile acid metabolic process (TAS); ketone body biosynthetic process (IEA); plasma membrane long-chain fatty acid transport (IEA); small molecule metabolic process (TAS); triglyceride mobilization (IEA); very long-chain fatty acid metabolic process (IDA)
GO component: basal plasma membrane (IEA); endoplasmic reticulum (IDA); endoplasmic reticulum membrane (TAS); integral component of endoplasmic reticulum membrane (IDA); protein complex (IEA)
Domains: AMP-binding enzyme C-terminal domain; AMP-binding, conserved site; AMP-dependent synthetase/ligase